Curated chemical-gene interactions, Comparative Toxicogenomics Database
Organism: Homo sapiens

The compound results in decreased expression of protein:
- E2F1, RB1 (PMID 12042460)

Effects on cell and tissue processes:
- the compound results in decreased cell population proliferation, in Mammary Glands, Human, Cell Line, Tumor (PMID 12042460)

Compound: apo-14'-carotenoic acid (MeSH C483690)
